Pathway: AMP biosynthesis via salvage pathway
Organism: Ureaplasma parvum serovar 3 (strain ATCC 27815 / 27 / NCTC 11736)

Class: Purine metabolism

Sub-pathway: AMP from ADP
Step 1 of 1: Adenylate kinase, gene adk (UPA3_0259), UniProt B1AIP0, EC 2.7.4.3
  AMP + ATP = 2 ADP [RHEA:12973]
  Location: Cytoplasm
  Function: Catalyzes the reversible transfer of the terminal phosphate group between ATP and AMP. Plays an important role in cellular energy homeostasis and in adenine nucleotide metabolism.
  Evidence for the pathway: by sequence model

Sub-pathway: AMP from adenine
Step 1 of 1: Adenine phosphoribosyltransferase, gene apt (UPA3_0506), UniProt B1AJC8, EC 2.4.2.7
  AMP + diphosphate = 5-phospho-alpha-D-ribose 1-diphosphate + adenine [RHEA:16609]
  Location: Cytoplasm
  Function: Catalyzes a salvage reaction resulting in the formation of AMP, that is energically less costly than de novo synthesis.
  Evidence for the pathway: by sequence model
